AM 1241
organism not stated, Comparative Toxicogenomics Database, MeSH C439263

AM 1241 binds to protein:
- CHRM1, CHRM3, CHRM4, HTR1A, HTR7, TACR2 (PMID 18931146)

Interactions in context:
- AM 1241 binds to and results in increased activity of CNR2 protein (PMID 18234885, 18664590, 21923175)
- [AM 1241 binds to and results in increased activity of CNR2 protein] which results in decreased susceptibility to Streptozocin (PMID 18810243)
